Relations of Homo sapiens PLD5P1 in Comparative Toxicogenomics Database, through Pathway Commons

PLD5P1 is affected by acrylamide [PMID 32763439].